Receptor: LINGO2
Organism: Homo sapiens
Protein name: Leucine-rich repeat and immunoglobulin-like domain-containing nogo receptor-interacting protein 2

Ligands in cell-cell communication lists:
TFF3 (Trefoil factor 3): listed by ConnectomeDB2025; inferred from the human pair; PMID 31562318